MNXR196983: long-chain alkane monooxygenase

Reaction: FMNH2 + a long-chain alkane + O2 = FMN + a long-chain fatty alcohol + H2O
Not balanced or not checked.
Compounds:
- FMNH2 (MNXM1107623; chebi:57618), C17H21N4O9P, charge -2, SMILES CC1=C(C)C=C2C(=C1)NC1=C(NC(=O)NC1=O)N2C[C@H](O)[C@H](O)[C@H](O)COP(=O)([O-])[O-]
- a long-chain alkane (named as in the source reaction)
- O2 (MNXM735438; chebi:15379), O2, charge 0, SMILES O=O
- FMN (MNXM1364148; chebi:58210), C17H18N4O9P, charge -3, SMILES CC1=C(C)C=C2C(=C1)N=C1C(=O)[N-]C(=O)N=C1N2C[C@H](O)[C@H](O)[C@H](O)COP(=O)([O-])[O-]
- a long-chain fatty alcohol (MNXM731259; metacycM:Long-chain-alcohols), C13H27O*, charge 0, SMILES [*]CCCCCCCCCCCCCO
- H2O (WATER; mnx:WATER), H2O, charge 0, SMILES [H]O[H]
EC numbers: 1.14.14.28 (long-chain alkane monooxygenase)

The same reaction in each source database:
- MetaCyc RXN-17333: a long-chain alkane + FMNH2 + dioxygen => a long-chain primary alcohol + FMN + H2O + H+
